Pathway figure: Sphingolipid biosynthetic pathway and SM inhibitors
Paper: Sphingomyelin Depletion Impairs Anionic Phospholipid Inward Translocation and Induces Cholesterol Efflux. Kailash Gulshan, et al. J Biol Chem. 2013 Dec 27;288(52):37166-37179. PMC3873571, F2
Automatic matches of the figure's words to Homo sapiens gene names (unchecked): SMS, DES

Caption: Sphingolipid biosynthetic pathway and SM inhibitors. Schematic depicting SM depletion by different treatments. Myriocin blocks SPT1 that catalyzes the first and rate-limiting step in SM biosynthesis. Fumonisin B1 inhibits dihydroceramide synthase (DCS). SMase catalyzes hydrolytic cleavage of SM, generating ceramide and phosphocholine. Depletion of SM is common to all three treatments, whereas ceramide is decreased by the first two, and increased by the third treatment.
